# ARPC5L
Organism: Homo sapiens
Identifier: Q9BPX5
Protein name: Actin-related protein 2/3 complex subunit 5-like protein

Regulation collected from pathway and interaction resources:
- MYC (Myc proto-oncogene protein) activates ARPC5L [SPIKE; PMID 17093053]
- Signalling regulators without a cited paper, each activates ARPC5L: BRK1, WAS, WASF1, WASF2, WASF3, WASL [Wang]
- ESR1 (Estrogen receptor) regulates transcription of ARPC5L [HTRIdb; PMID 18414489]
- Transcription factors without a cited paper, each regulates transcription of ARPC5L: E2F1 [ReMap, RegNetwork, TRED, DoRothEA confidence B]
- Binding partners, no direction known: ACTR3B [HINT, SPIKE; PMID 17353931, 33961781, 17145710]; ARPC4 [HINT, HPRD, HuRI, IntAct, SPIKE; PMID 26655834, 32661131, 33961781, 38267598, 16169070, 30021884, 32296183]; GADD45G [HuRI, IntAct; PMID 21988832, 32296183]

Intercellular roles and location: intracellular